Kinetic measurements of one enzymatic reaction
Delphinium grandiflorum: cyanidin 3-O-glucoside 7-O-glucosyltransferase (acyl-glucose) (EC 2.4.1.300).
  - forward direction; recombinant; pH 6, 30 °C; Km(Cyanidin 3,7-di-O-beta-D-glucoside) 4.39e-05 ± 1.3e-06 M, kcat/Km(Cyanidin 3,7-di-O-beta-D-glucoside) 190 M^-1 s^-1, concentration(Cyanidin 3,7-di-O-beta-D-glucoside) 2e-05 to 0.0005 M, concentration(unknown compound) 0.00484 to 0.0061 mg/ml, kcat 0.0082 ± 0.0002 s^-1
Dianthus caryophyllus: cyanidin 3-O-glucoside 5-O-glucosyltransferase (acyl-glucose) (EC 2.4.1.299).
  - forward direction; recombinant; pH 6, 30 °C; kcat/Km(Cyanidin 3,7-di-O-beta-D-glucoside) 47 M^-1 s^-1, Km(Cyanidin 3,7-di-O-beta-D-glucoside) 4.44e-06 ± 1.51e-05 M, concentration(Cyanidin 3,7-di-O-beta-D-glucoside) 2e-05 to 0.0005 M, kcat 0.0021 ± 0.0002 s^-1, concentration(unknown compound) 0.00484 to 0.0061 mg/ml
Also curated for: Dianthus caryophyllus EC 2.4.1.299 cyanidin 3-O-glucoside 5-O-glucosyltransferase (acyl-glucose) (PMID 20971893); Delphinium grandiflorum EC 2.4.1.300 cyanidin 3-O-glucoside 7-O-glucosyltransferase (acyl-glucose) (PMID 20971893).

Reaction: H2O + Cyanidin 3,7-di-O-beta-D-glucoside <-> Glucose + Cyanidin 3-O-beta-D-glucoside (SABIO-RK)
MetaNetX Reaction: MNXR172258